Organism: Persephonella marina (strain DSM 14350 / EX-H1)

Sub-pathway: 5-aminolevulinate from L-glutamyl-tRNA(Glu)
Step 1 of 2: Glutamyl-tRNA reductase, gene hemA (PERMA_1726), UniProt C0QS44, EC 1.2.1.70
  (S)-4-amino-5-oxopentanoate + tRNA(Glu) + NADP(+) = L-glutamyl-tRNA(Glu) + NADPH + H(+) [RHEA:12344]
  Function: Catalyzes the NADPH-dependent reduction of glutamyl-tRNA(Glu) to glutamate 1-semialdehyde (GSA).
  Evidence for the pathway: by sequence model
Step 2 of 2: Glutamate-1-semialdehyde 2,1-aminomutase, gene hemL (PERMA_1058), UniProt C0QQ98, EC 5.4.3.8
  (S)-4-amino-5-oxopentanoate = 5-aminolevulinate [RHEA:14265]
  Cofactors: pyridoxal 5'-phosphate
  Location: Cytoplasm
  Evidence for the pathway: by sequence model

Pathway: protoporphyrin-IX biosynthesis (porphyrin-containing compound metabolism) in Persephonella marina (strain DSM 14350 / EX-H1).
